Protein: HOXA11 (homeobox A11)
Species: Homo sapiens
Database: PhosphoSitePlus regulatory sites
Protein type: DNA-binding; Transcription factor
UniProt: P31270

Modified sites with a known effect (2):
- S98 phosphorylation: RDCLQAPsAAGVPGD | domain DUF3528 | function: molecular association, regulation | process: transcription, induced | protein binding: CBP (induced) | PMID 27239043
- T119 phosphorylation: ANVYHHPtPAVSSNF | domain DUF3528 | function: molecular association, regulation | process: transcription, induced | protein binding: CBP (induced) | PMID 27239043
